FRM1 binds N6-methyladenosine (m6A)-containing mRNAs and promotes their nuclear export (Human)
GO-CAM causal activity model. Organism: Homo sapiens.
Gene products: FMR1, METTL14, METTL3, XPO1

Steps, upstream to downstream:
1. mRNA binding, enabled by METTL14 (part of RNA N6-methyladenosine methyltransferase complex) [PMID 27281194, PMID 27373337, PMID 27627798]
   occurs in: nucleus [PMID 26458103, PMID 29348140]
   part of: mRNA modification [PMID 27281194, PMID 27373337, PMID 27627798]
   directly positively regulates (+) step 2 (METTL3 mRNA m(6)A methyltransferase activity) [PMID 27281194, PMID 27373337, PMID 27627798]

2. mRNA m(6)A methyltransferase activity, enabled by METTL3 (part of RNA N6-methyladenosine methyltransferase complex) [PMID 27373337, PMID 27627798]
   occurs in: nucleus [PMID 29348140, PMID 29506078]
   part of: mRNA modification [PMID 27373337, PMID 27627798]
   directly positively regulates (+) step 3 (FMR1 N6-methyladenosine-containing RNA reader activity) [PMID 27373337, PMID 27627798]

3. N6-methyladenosine-containing RNA reader activity, enabled by FMR1 [PMID 31753916]
   occurs in: nucleus [PMID 31753916]
   part of: mRNA export from nucleus [PMID 31753916]
   directly positively regulates (+) step 4 (XPO1 nuclear export signal receptor activity) [PMID 31753916]

4. nuclear export signal receptor activity, enabled by XPO1 [PMID 31340148]
   part of: mRNA export from nucleus [PMID 31340148]